# BRCA1-RAD50-MRE11-NBS1 complex

Organism: Homo sapiens
Source: CORUM
Cell line: T24 cells
Purification: anti bait coimmunoprecipitation; fluorescence microscopy
Reference: PMID 10426999

Subunits (4):
- BRCA1 (BRCA1 DNA repair associated): Breast cancer type 1 susceptibility protein
- MRE11 (MRE11 double strand break repair nuclease): Double-strand break repair protein MRE11
- NBN (nibrin): Nibrin
- RAD50 (RAD50 double strand break repair protein): DNA repair protein RAD50

Synonyms: BRCA1-RAD50-MRE11-p95 complex
Functions: nucleus; DNA repair; DNA damage response
Disease: Formation of this complex was dramatically reduced in HCC/1937 breast cancer cells carrying a homozygous mutation in BRCA1 but was restored by transfection of wild-type BRCA1.
